Organism: Homo sapiens
Source: scConnect, family

Members (31):
SLC35A1, SLC35A2, SLC35A3, SLC35A4, SLC35A5, SLC35B1, SLC35B2, SLC35B3, SLC35B4, SLC35C1, SLC35C2, SLC35D1, SLC35D2, SLC35D3, SLC35E1, SLC35E2A, SLC35E2B, SLC35E3, SLC35E4, SLC35F1, SLC35F2, SLC35F3, SLC35F4, SLC35F5, SLC35F6, SLC35G1, SLC35G2, SLC35G3, SLC35G4, SLC35G5, SLC35G6

Category: SLC35 family of nucleotide sugar transporters